Disulfidptosis mechanism in SLC7 A11 overexpressed cells
Molecular signatures of disulfidptosis: interplay with programmed cell death pathways and therapeutic implications in oncology. Yingchao Liu, et al. Cell Mol Biol Lett. 2025;30(NA). PMC12128263, F1

Schematic diagram of disulfidptosis mechanism in SLC7 A11 overexpressed cells. Under glucose-starvation conditions, the activity of the PPP is diminished, resulting in reduced production of NADPH. In this context, cells with high expression of SLC7 A11 use NADPH as a substrate to take up excessive cystine and reduce it to cysteine. When NADPH is depleted, cystine cannot be reduced, resulting in cystine accumulation and disulfide stress. Disulfide stress exacerbates the disruption of the actin cytoskeleton network by activating the Rac-WRC-Arp2/3 signaling pathway, ultimately leading to disulfidptosis. The graphic was created by Adobe Illustrator
